SLC34A2: pathway-derived functional interactions
Reactome functional interaction network. Organism: Homo sapiens.

SLC34A2 is acted on by [expression control] ESR1, NFIC.